Type: peptide

Targets:
- NPFF1 receptor [NPFFR1] (antagonist; pKi 7.2; human; PMID 16407169)
- NPFF2 receptor [NPFFR2] (antagonist; pKi 7.1; human; PMID 16407169)

Ligand: RF9